MOGAT2 (Homo sapiens): relations recorded in Recon X
The pairs below are inferred automatically from reactions and complexes. Any citations are for those, not for the pair itself.

MOGAT2 catalyses a step that follows the step catalysed by LPL [PMID 1969408]; SLC27A4 [PMID 9, 2009, 10518211, 12856180, 20086080].
MOGAT2 catalyses a step that precedes the step catalysed by AACS [PMID 7061490, 10843999, 12618427, 12623130, 12824082, 14970677 and 3 more]; ACAT2 [PMID 15733928]; ACLY [PMID 1371749, 2295639, 12618427, 12824082, 14970677, 22102020 and 7 more]; ACOT12 [PMID 238571, 2901103, 10843999, 14086739]; ACOT6 [PMID 9153233, 10092594, 10578051, 10817395, 10944470, 11013297 and 4 more]; ACP2 [PMID 3741411, 6884990, 10884298, 12239217, 12543708, 15026425]; ACP3 [PMID 3741411, 6884990, 10884298, 12239217, 12543708, 15026425]; ACP5 [PMID 3741411, 6884990, 10884298, 12239217, 12543708, 15026425]; ACP6 [PMID 3741411, 6884990, 10884298, 12239217, 12543708, 15026425]; ACSBG2 [PMID 10954726, 12618427, 12824082, 12975357, 14970677, 16371355 and 3 more]; ACSL1 [PMID 1531127, 10548543, 12618427, 12824082, 14970677, 15292367 and 3 more]; ACSL3 [PMID 1531127, 10548543, 11889465, 12525535, 12618427, 12824082 and 7 more]; ACSL4 [PMID 11889465, 12525535, 12618427, 12824082, 14970677, 15292367 and 3 more]; ACSL5 [PMID 1531127, 10548543, 12618427, 12824082, 14970677, 17379924 and 2 more]; ACSS2 [PMID 10843999, 12618427, 12623130, 12824082, 14970677, 25838202]; ALDH1A3 [PMID 6884990, 12810727]; ALDH3A1 [PMID 6884990, 12810727]; ALDH3B1 [PMID 6884990, 12810727]; ALDH3B2 [PMID 6884990, 12810727]; ALPG [PMID 3741411, 6884990, 10884298, 12239217, 12543708, 15026425]; ALPI [PMID 3741411, 6884990, 10884298, 12239217, 12543708, 15026425]; ALPL [PMID 3741411, 6884990, 10884298, 12239217, 12543708, 15026425]; ALPP [PMID 3741411, 6884990, 10884298, 12239217, 12543708, 15026425]; BAAT [PMID 9153233, 10092594, 10578051, 10817395, 10884298, 10944470 and 6 more]; CEPT1.
MOGAT2 catalyses a step that precedes the step catalysed by CHAT [PMID 10861222]; CHPT1; CPT1A [PMID 44, 3955080, 7551818, 7977144, 8214594, 8491807 and 29 more]; CPT1B [PMID 44, 3955080, 7551818, 7977144, 8214594, 8491807 and 29 more]; CPT1C [PMID 44, 3955080, 7551818, 7977144, 8214594, 8491807 and 28 more]; CPT2 [PMID 44, 1528846, 3955080, 7551818, 7977144, 8214594 and 29 more]; DGAT1 [PMID 11481335, 11672446, 12618427, 12824082, 14521909, 14970677 and 1 more]; DGAT2 [PMID 11481335, 11672446, 12618427, 12824082, 14521909, 14970677 and 1 more]; DGKA; DGKB; DGKD; DGKG; DGKH; DGKI; DGKQ; DGKZ; ENPP1 [PMID 3741411, 6884990, 10884298, 12239217, 12543708, 15026425]; FASN [PMID 11756679, 15507492]; GLYCTK [PMID 4561013, 12815048]; GPD2 [PMID 1924964, 2009071, 2884217, 7341659, 10843999]; IDH1 [PMID 1735445, 1988962, 2355017, 6361812, 7892212]; IDH2 [PMID 1735445, 1988962, 2355017, 6361812, 7892212]; LEFTY1 [PMID 438652, 6173037, 10749848, 10884298, 15026425]; LPL [PMID 1969408]; NUDT12 [PMID 3741411, 6884990, 10884298, 12239217, 12543708, 15026425].
MOGAT2 catalyses a step that precedes the step catalysed by PYCR1 [PMID 438652, 6173037, 10749848, 10884298, 15026425]; PYCR2 [PMID 438652, 6173037, 10749848, 10884298, 15026425]; PYCR3 [PMID 438652, 6173037, 10749848, 10884298, 15026425]; SELENOI; SLC25A16 [PMID 11158296, 12618427, 12824082, 14598172, 14970677, 17242360 and 2 more]; SLC27A2 [PMID 10198260, 10479480, 10749848, 11591435, 11980911, 12618427 and 9 more]; SLC27A3 [PMID 16357361, 16868315, 17495600, 17901542]; SLC27A4 [PMID 9, 2009, 10518211, 12856180, 15653672, 16357361 and 4 more]; SLC27A5 [PMID 10479480, 10749848, 11980911, 12618427, 12824082, 14970677 and 5 more]; SLC27A6 [PMID 16357361, 16868315, 17495600, 17901542].
MOGAT2 controls production of coenzyme A(4-) [PMID 12618427, 12824082, 14970677, 25838202]; diglyceride.